MNXR162881: Triacylglycerol acylhydrolase (16:0/14:0/16:0)

Reaction: hexadecanoate + 1,2-Diacyl-sn-glycerol(16:0/14:0) = Triacylglycerol (16:0/14:0/16:0) + H2O
Not balanced or not checked.
Compounds:
- hexadecanoate (MNXM108; chebi:7896), C16H31O2, charge -1, SMILES CCCCCCCCCCCCCCCC(=O)[O-]
- 1,2-Diacyl-sn-glycerol(16:0/14:0) (MNXM1091510; biggM:12dgr160140)
- Triacylglycerol (16:0/14:0/16:0) (MNXM1094172; biggM:tag160140160)
- H2O (WATER; mnx:WATER), H2O, charge 0, SMILES [H]O[H]

The same reaction in each source database:
- BiGG TAGAH_PALM_MYRS_PALM_c (Triacylglycerol acylhydrolase (16:0/14:0/16:0)): H+ + Hexadecanoate (n-C16:0) + 1,2-Diacyl-sn-glycerol(16:0/14:0) = H2O H2O + Triacylglycerol (16:0/14:0/16:0)
